Model for the coordination of DNA replication and histone production in mammalian cells
DNA-activated protein kinase functions in a newly observed S phase checkpoint that links histone mRNA abundance with DNA replication. Berndt Müller, et al. J Cell Biol. 2007 Dec 31;179(7):1385-1398. PMC2373486, F9

Model for the coordination of DNA replication and histone production in mammalian cells. Exposure of cells to replication stress induces histone mRNA decay via a currently poorly understood pathway (top right arrow). Replication stress results in stabilization of slowed or stalled replication forks via a pathway involving ATR and Chk1 (top left arrow). Replication restart from stalled replication forks occurs predominantly via a pathway involving homologous recombination. At some frequency, replication forks either encounter complex DNA damage or fail to be stabilized by the ATR–Chk1 pathway, which results in replication fork collapse, generating DNA double-strand breaks. These may be repaired either via ATM-dependent homologous recombination–induced replication restart or via NHEJ mediated by DNA-PK. Failure of ATR signaling (such as occurs in the presence of caffeine) will result in higher levels of fork collapse, generating an increased level of substrate for DNA-PK–mediated NHEJ. Coordinated regulation of histone mRNA decay by both ATR/ATM and DNA-PK during replication stress ensures that, irrespective of the extent to which each pathway operates in any given circumstance, the supply of histones will remain closely coupled to the demand required for the assembly of newly synthesized chromosomes. The RNA helicase UPF1 involved in histone mRNA decay () may act as an effector of ATR/DNA-PK signaling and induce histone mRNA decay. Upon relief from replication stress, histone mRNA stability is restored to normal levels presumably by a mechanism linked to the restart of replication forks and involving changes in UPF1 phosphorylation.

Text mining of the figure suggests these Homo sapiens genes: ENG, ATM, ATR
